Processing of engulfed dying cells requires LC3-associated phagocytosis (LAP) and promotes an anti-inflammatory response
The clearance of dying cells: table for two. D R Green, et al. Cell Death Differ. 2016 Jun;23(6):915-926. PMC4987729, Figure 2

The processing of engulfed dying cells requires LC3-associated phagocytosis (LAP) and promotes an anti-inflammatory response. Upon engulfment of dying cells, components of the LAP pathway are recruited to dead cell-containing phagosome (or LAPosome). The class III PI3 K complex, comprised of Beclin 1, VPS34, UVRAG, and Rubicon, is critical to the sustained and localized production of PI(3)P at the LAPosome. PI(3)P serves two roles – the recruitment of the downstream LAP machinery (such as ATG5, ATG12, ATG16L, and ATG7) and stabilization of the NOX2 complex for the production of ROS. Rubicon is also required for the stabilization of the NOX2 complex. Both ROS and PI(3)P are required for successful LC3-II decoration of the LAPosome, and LC3-II is required for fusion to the lysosome and maturation of LAPosome. The anti-inflammatory effects of efferocytosis are mediated by the activity of lipid and cholesterol sensors, such as ABCA1, LXR, PPARγ/δ, and PGC-1β, leading to the production of IL-10 and TGFβ, whereas pro-inflammatory mediators, such as IL-12, are actively repressed

Possible Homo sapiens genes, matched automatically to the figure's text: RAC1, UVRAG, GABARAP, ATG12, ATG5, ATG7, ATG3, ABCA1
